dimethylnonatriene synthase
Rhea reaction RHEA:55424

Enzyme classification: EC 1.14.14.59, dimethylnonatriene synthase
Equation: (3S,6E)-nerolidol + reduced [NADPH--hemoprotein reductase] + O2 = (3E)-4,8-dimethylnona-1,3,7-triene + but-3-en-2-one + oxidized [NADPH--hemoprotein reductase] + 2 H2O + H(+)
Left side:
- (3S,6E)-nerolidol: CHEBI:59958; formula C15H26O, charge 0; SMILES C=C[C@@](C)(O)CC/C=C(\C)CCC=C(C)C
- reduced [NADPH--hemoprotein reductase]: GENERIC:11964; reactive part FMNH2 (CHEBI:57618)
- O2 [dioxygen]: CHEBI:15379; formula O2, charge 0; SMILES O=O
Right side:
- (3E)-4,8-dimethylnona-1,3,7-triene [(E)-4,8-dimethyl-1,3,7-nonatriene]: CHEBI:60158; formula C11H18, charge 0; SMILES C=C/C=C(\C)CCC=C(C)C
- but-3-en-2-one [buten-2-one]: CHEBI:48058; formula C4H6O, charge 0; SMILES C=CC(C)=O
- oxidized [NADPH--hemoprotein reductase]: GENERIC:11965; reactive part FMN (CHEBI:58210)
- H(+) [hydron]: CHEBI:15378; formula H, charge 1; SMILES [H+]
- 2 x H2O [water]: CHEBI:15377; formula H2O, charge 0; SMILES O
Reaction SMILES (left to right): C=C[C@@](C)(O)CC/C=C(\C)CCC=C(C)C.CC1=C(C)C=C2C(=C1)NC1=C(NC(=O)NC1=O)N2C[C@H](O)[C@H](O)[C@H](O)COP(=O)([O-])[O-].O=O>>C=C/C=C(\C)CCC=C(C)C.C=CC(C)=O.CC1=C(C)C=C2C(=C1)/N=C1/C(=O)[N-]C(=O)N=C1N2C[C@H](O)[C@H](O)[C@H](O)COP(=O)([O-])[O-].[H]O[H].[H]O[H].[H+]
Status: approved, chemically balanced.
Gene Ontology function: GO:0102171 DMNT synthase activity
Cross-references: MetaCyc RXN-11911; KEGG R11949

Enzymes curated in Swiss-Prot (2 proteins, 2 organisms):
- Arabidopsis thaliana (Mouse-ear cress): CYP82G1, Dimethylnonatriene synthase (Q9LSF8; experimental; PMID:21088219)
- Zea mays (Maize): CYP92C5, Dimethylnonatriene synthase (A0A1D6HSP4; physiological direction left-to-right; experimental; PMID:27662898)

Literature: PMID:21088219, PMID:27662898
